Organism: Plasmodium falciparum 3D7
Source: Malaria Parasite Metabolic Pathways (MPMP)

Proteins in the map:
- Arx1: PF3D7_1428300 (proliferation-associated protein 2g4, putative)
- Crm1: PF3D7_0302900 (exportin-1, putative); PF3D7_1356600 (regulator of chromosome condensation, putative)
- debranching enzyme-associated ribonuclease: PF3D7_1220400 (debranching enzyme-associated ribonuclease, putative)
- Exportin 7: PF3D7_0910100 (exportin-T)
- Exp-t: PF3D7_1315900 (exportin-T, putative)
- Nmd3: PF3D7_0729300 (60S ribosomal export protein NMD3, putative)
- Nuc2: PF3D7_1340300 (nucleolar complex protein 2, putative)
- Nuclear cap-binding protein: PF3D7_0415500 (nuclear cap-binding protein subunit 2, putative)
- PHAX: PF3D7_1021900 (PHAX domain-containing protein)
- Ran GTP: PF3D7_1117700 (GTP-binding nuclear protein RAN/TC4)
- RNA lariat debranching enzyme (EC 3.1.4.-): PF3D7_1340600 (RNA lariat debranching enzyme, putative)
- telomere repeat-binding zinc finger protein, putative: PF3D7_1209300
- tRNA-intron endonuclease (EC 4.6.1.16): PF3D7_1248000 (tRNA-splicing endonuclease, putative)
- tRNA-intron endonuclease (EC 3.1.27.9): PF3D7_1454100 (tRNA intron endonuclease, putative)
- tRNA-splicing ligase RtcB, putative: PF3D7_1222000

The pathway described above is: Karyopherin/exportin-mediated nuclear export pathways

Category: Physiology > Transport through the nuclear pore
